homeobox protein NOBOX
KEGG ortholog K24199
Symbol: NOBOX

Diseases
- Premature ovarian failure (H00627)

Functional classification
- KEGG Orthology (KO) > Brite Hierarchies > Protein families: genetic information processing > Transcription factors
- Transcription factors > Eukaryotic type > Helix-turn-helix > Homeo domain Paired-related

Genes in model organisms
- Homo sapiens (human): NOBOX
- Mus musculus (house mouse): Nobox
- Rattus norvegicus (rat): Nobox

References
- Huntriss J et al. cDNA cloning and expression of the human NOBOX gene in oocytes and ovarian follicles. Mol Hum Reprod 12:283-9 (2006) doi:10.1093/molehr/gal035
